Caption: Scheme illustration demonstrated that nHA-coated BCP scaffolds could stimulate osteogenic differentiation via BMP/Smad signaling pathway in vitro, and induce ectopic bone formation in vivo.
Paper: Nano-Hydroxyapatite Coating Promotes Porous Calcium Phosphate Ceramic-Induced Osteogenesis Via BMP/Smad Signaling Pathway. Jing Wang, et al. Int J Nanomedicine. 2019;14:7987-8000. PMC6781424, F9
Pathway figure: Nano-Hydroxyapatite Coating Promotes Porous Calcium Phosphate Ceramic-Induced Osteogenesis Via BMP/Smad Signaling Pathway.
